Proposed model of glycerol uptake by Aquaporin 9 (AQP9) in hepatocytes
Hepatocyte and Sertoli Cell Aquaporins, Recent Advances and Research Trends. Raquel L. Bernardino, et al. Int J Mol Sci. 2016 Jul;17(7):1096. PMC4964472, F1

Proposed model of glycerol uptake by Aquaporin 9 (AQP9) in hepatocytes. Glycerol is imported from the sinusoidal blood through the membrane facilitated pathway created by AQP9. Once in the cell interior, glycerol kinase (GK) phosphorylates glycerol (G-3-P) to sustain gluconeogenesis (GNG) or triacylglycerols’ (TAGs) synthesis. BC, bile canaliculus; FFA, free fatty acids; GLUT2, glucose transporter 2; PEP, phosphoenolpyruvate; Pyr, pyruvate; VLDL, very-low-density lipoprotein.
